# Lunamarine
KEGG compound C10713

Properties:
Formula: C18H15NO4
Exact mass: 309.1001
Mol weight: 309.31

Classification:
Phytochemical compounds > Alkaloids > Alkaloids derived from tryptophan and anthranilic acid > Quinoline alkaloids

Cross-references:
CAS: 483-52-3
PubChem: 12896
ChEBI: 6565
KNApSAcK: C00002182
NIKKAJI: J2.775.297G
